Curated chemical-gene interactions, Comparative Toxicogenomics Database
Organism: Rattus norvegicus

The compound results in decreased expression of mRNA:
- Acvr2a, Adam10, Adnp, Afg3l1, Agpat5, Ahdc1, Ap1s2, Apaf1, Arhgap20, Arhgef12, Ass1, Atf5, Bcl2l14, Boll, C2cd2, C4bpb, C5ar1, Cacnb3, Casd1, Catsper2, Ccar1, Ccdc126, Ccdc86, Cck, Cd5, Cdx2, Celf2, Cgnl1, Chd3, Ciapin1, Cldn1, Clip3, Cnot6, Coch, Cox5a, Crb3, Csnk1g2, Cyp2e1, Cyp8b1, Daam1, Dbndd2, Dcaf5, Ddhd1, Dnm1l, Dusp6, Efna5, Eif4g2, Ell2, Ephb2, Ereg, Ets2, F8, Faf2, Fam120b, Flrt3, Flvcr2, Fmnl1, Foxq1, Fubp1, Galnt4, Gimap6, Gldc, Grb7, Grid1, Gxylt1, Hdac5, Id4, Ifnar1, Il2rb, Impact, Insig2, Ints6, Jak2, Klhl8, Kmt2a, Lrat, Lrp5, Lrrc39, Marveld1, Mbd3, MFSD4B1, Mical3, Mob1a, Mob3b, Mrpl48, Nat1, mt-Nd3, Nectin2, Nf1, Nfix, Notch1, Npas2, Nrdc, Numbl, Oat, Osbpl3, Paqr4, Pcif1, Pde4d, Pde7a, Phf13, Pigm, Pik3c2b, Pik3r1, Pip4k2a, Pkn2, Plxnb1, Pnldc1, Pogz, Ppard, Ppm1a, Prl3d4, Psma7, Ptges, Qrsl1, Rab14, Rimbp2, Rit2, Rsf1, Rtf1, Rundc3a, Sars1, Sdf2l1, Sel1l3, Sema3d, Sertad1, Slc10a2, Slc16a1, Slc19a2, Slc29a1, Slc35b2, Slc35b4, Slc38a3, Slc4a1, Slitrk1, Smad6, Snd1, Sp1, Sp110, Spetex2g, Srebf1, St3gal6, Stard13, Stxbp1, Tbc1d12, Tcirg1, Timm17a, Tiparp, Tln2, Tm9sf2 (PMID 28520973)
- Tm9sf3, Tmem161a, Tpm1, Trim46, Tp53inp2, Ttll5, Tubb4a, Txndc12, Ube2g1, Vapb, Wdr33, Wsb1, Wwox, Ypel2, Zbed3, Zbtb18, Zdhhc23, Zfhx4, Zfp207, Zfp275 (PMID 28520973)

The compound results in increased expression of mRNA:
- 9530082P21Rikl, Abcc3, Acsm2, Acsm5, Adh1c, Akip1, Akr7a3, Aldh1a1, ALDH1A4, Aox1, Ap2s1, Apeh, App, Asb5, Atf7, Atp5if1, Ccdc71l, Cd14, Cd36, Ces2, Cidea, Cldn3, Cpped1, Cryl1, Cyp2b1, Cyp2j4, Cyp3a23-3a1, Cyp4a1, Cystm1, Dap, Ddc, Dzip3, Epcam, Ephx1, Ext1, Fbxo21, Fmo5, Gfra3, Ggt1, Gsta2, Gstm1, Gstt1, Gstt3, Ldhd, Lrrc26, Lrsam1, Macrod1, Mif, Mpp1, Nlrx1, Pir, Polr1f, Ppl, Prlr, Ptprg, Rbm48, Rcan2, Reep5, Reep6, Rnf138, Rpusd3, Rsu1, Serpina5, Slc39a4, Slc44a4, Smim1, Snx10, Snx19, Sumf2, Sycn, Thnsl2, Tmbim1, Tmem177, Tp53i3, Ugt2b1, Zdhhc2, Zfp775 (PMID 28520973)

Interactions in context:
- NR1I3 gene mutant form inhibits the reaction [the compound results in increased expression of CYP2B1 mRNA] (PMID 28520973)
- NR1I3 mRNA promotes the reaction [the compound results in increased expression of CYP2B1 mRNA] (PMID 28520973)

Effects on cell and tissue processes:
- the compound results in increased DNA synthesis involved in DNA replication, in Liver (PMID 28520973)
- the compound results in increased positive regulation of monooxygenase activity, in Microsomes, Liver (PMID 28520973)

Compound: momfluorothrin (MeSH C000627226)
